MNXR167411: reaction in the MetaNetX namespace

Reaction: phytyl phosphate (MNXM12689) + a ribonucleoside 5'-triphosphate (MNXM729013) = a ribonucleoside 5'-diphosphate (MNXM735700) + phytyl diphosphate (MNXM741281)
Not balanced or not checked.
Compounds:
- phytyl phosphate (MNXM12689; chebi:75483), C20H39O4P, charge -2, SMILES C/C(=C\COP(=O)([O-])[O-])CCC[C@H](C)CCC[C@H](C)CCCC(C)C
- a ribonucleoside 5'-triphosphate (MNXM729013; chebi:61557), C5H8O13P3*, charge -4, SMILES [*][C@@H]1O[C@H](COP(=O)([O-])OP(=O)([O-])OP(=O)([O-])[O-])[C@@H](O)[C@H]1O
- a ribonucleoside 5'-diphosphate (MNXM735700; chebi:57930), C5H8O10P2*, charge -3, SMILES [*][C@@H]1O[C@H](COP(=O)([O-])OP(=O)([O-])[O-])[C@@H](O)[C@H]1O
- phytyl diphosphate (MNXM741281; chebi:75434), C20H39O7P2, charge -3, SMILES C/C(=C\COP(=O)([O-])OP(=O)([O-])[O-])CCC[C@H](C)CCC[C@H](C)CCCC(C)C

The same reaction in each source database:
- Rhea 38099: phytyl phosphate + a ribonucleoside 5'-triphosphate = phytyl diphosphate + a ribonucleoside 5'-diphosphate
